The top three enriched networks of interacting proteins in SBDE-treated BEAS2B cells, as determined by IPA
Kinome analyses of inflammatory responses to swine barn dust extract in human bronchial epithelial and monocyte cell lines. Sabari Nath Neerukonda, et al. Innate Immun. 2018 Aug;24(6):366-381. PMC6830909, F2

The top three enriched networks of interacting proteins in SBDE-treated BEAS2B cells, as determined by IPA. These networks were defined as: (a) cell signaling, inflammatory response, antimicrobial response (score, 29; 17 differentially phosphorylated proteins); (b) Cell signaling, cellular function and maintenance, cell death and survival (score, 25; 15 differentially phosphorylated proteins); (c) Cell death and survival, organismal injury and abnormalities, gastrointestinal disease (score, 25; 15 differentially phosphorylated proteins). Proteins represented in green (decreased) and red (increased) were differentially phosphorylated on the kinome array relative to control untreated cells. Proteins shown in white were not present in our data set but were added by IPA due to their connection to the enriched proteins. Scores were calculated from hypergeometric distribution and right-tailed Fisher’s exact test.SBDE: Swine Barn Dust Extracts; IPA: Ingenuity Pathway Analysis.
